Organism: Anaeromyxobacter dehalogenans (strain 2CP-C)

Sub-pathway: L-valine from pyruvate
Step 2 of 4: Ketol-acid reductoisomerase (NADP(+)), gene ilvC (Adeh_1976), UniProt Q2IJB7, EC 1.1.1.86
  (2R)-2,3-dihydroxy-3-methylbutanoate + NADP(+) = (2S)-2-acetolactate + NADPH + H(+) [RHEA:22068]
  (2R,3R)-2,3-dihydroxy-3-methylpentanoate + NADP(+) = (S)-2-ethyl-2-hydroxy-3-oxobutanoate + NADPH + H(+) [RHEA:13493]
  Cofactors: Mg(2+)
  Evidence for the pathway: by sequence model
Step 3 of 4: Dihydroxy-acid dehydratase, gene ilvD (Adeh_4111), UniProt Q2IH17, EC 4.2.1.9
  (2R)-2,3-dihydroxy-3-methylbutanoate => 3-methyl-2-oxobutanoate + H2O [RHEA:24809]
  (2R,3R)-2,3-dihydroxy-3-methylpentanoate => (S)-3-methyl-2-oxopentanoate + H2O [RHEA:27694]
  Cofactors: [2Fe-2S] cluster, Mg(2+)
  Evidence for the pathway: by sequence model

Pathway: L-valine biosynthesis (amino-acid biosynthesis) in Anaeromyxobacter dehalogenans (strain 2CP-C).
